Pex11a (MGI:MGI:1338788)
GO-CAM causal activity model. Organism: Mus musculus.

Annotated activities:
- Pex11a acts causally upstream of or within brown fat cell differentiation (results in acquisition of features of adipocyte) [direct assay: PMID 18492766]
Other statements:
- Pex11a (located in peroxisome) [sequence orthology: GO_REF:0000008]